RHEA:51996: an (E)-omega-(methylsulfanyl)-alkanal oxime + reduced [NADPH--hemoprotein reductase] + O2 = a (1E)-1-aci-nitro-omega-(methylsulfanyl)alkane + oxidized [NADPH--hemoprotein reductase] + H2O + H(+)

Left side:
- an (E)-omega-(methylsulfanyl)-alkanal oxime: POLYMER:13114; formula C4H9NOS(CH2)n, charge (0)(0)n; polymer of CHEBI:134680
- reduced [NADPH--hemoprotein reductase]: GENERIC:11964; reactive part FMNH2 (CHEBI:57618)
- O2 [dioxygen]: CHEBI:15379; formula O2, charge 0; SMILES O=O
Right side:
- a (1E)-1-aci-nitro-omega-(methylsulfanyl)alkane: POLYMER:18239; formula C4H9NO2S(CH2)n, charge (0)(0)n; polymer of CHEBI:192829
- oxidized [NADPH--hemoprotein reductase]: GENERIC:11965; reactive part FMN (CHEBI:58210)
- H2O [water]: CHEBI:15377; formula H2O, charge 0; SMILES O
- H(+) [hydron]: CHEBI:15378; formula H, charge 1; SMILES [H+]
Status: approved, chemically balanced.
Cross-references: MetaCyc RXN-18169; KEGG R11651
Comment: RHEA:51996 part of RHEA:51992

Literature: PMID:12970475, PMID:11158532, PMID:26361733
